MNXR176802: RXN-4283.c

Reaction: 4alpha,14alpha-dimethyl-cholesta-8-enol = cycloartanol
Not balanced or not checked.
EC numbers: 5.3.3.-

The same reaction in each source database:
- ModelSEED rxn23917 (RXN-4283.c): 24(25)-dihydrocycloartenol = 4alpha,14alpha-dimethyl-cholesta-8-enol
